AAur_2567 regulon
Jonesia denitrificans DSM 20603, RegPrecise 3

Biological process: Multidrug resistance; Multidrug efflux
Regulator family: GntR/Others
Regulator locus tag: Jden_1559
Regulog: AAur_2567 - Micrococcineae
Regulator type: Transcription factor
Size: 3 genes in 1 operons
Method: comparative genomics reconstruction; positions are relative to the first gene's start codon

Regulated operons:
- AAur_2567-lp_2743-lp_2744. Site: ATAGGTTAGTTACATGAGTAATGAACCAGT at -36 (score 6.6). Genes: AAur_2567 (Jden_1559): Transcriptional regulator, GntR family; lp_2743 (Jden_1558): ABC-type multidrug transport system, ATPase component; lp_2744 (Jden_1557): ABC-type multidrug transport system, permease component.
